Transcription factor: NCOA6 (nuclear receptor coactivator 6)
Species: Homo sapiens
Database: TRRUST v2
Content: regulatory links found by sentence-based text mining and checked by hand

Activated targets (2):
- FOS (Fos proto-oncogene, AP-1 transcription factor subunit): PMID 19329434
- HSF1 (heat shock transcription factor 1): PMID 14960326

Targets, direction not stated (2):
- CYP3A4 (cytochrome P450 family 3 subfamily A member 4): PMID 21292004
- CYP2C9 (cytochrome P450 family 2 subfamily C member 9): PMID 21292004
